Yy1: innate immunity interactions
Curated in InnateDB. Organism: Mus musculus.

- Complex of 3 interactors (physical association; Cr2 dna). unspecified method, PMID 11907091; chromatin immunoprecipitation assay, spleen, PMID 17513763; electrophoretic mobility shift assay, B cell, lymphoma cell line, PMID 11907091; chromatin immunoprecipitation assay, b cell, spleen, PMID 17140663
- Cycs interacts with Yy1 (physical association; Cycs dna). chromatin immunoprecipitation assays, embryonic fibroblast cell line, PMID 18046414
- Ifnb1 interacts with Yy1 (physical association; Ifnb1 dna). unspecified method, PMID 12584314; chromatin immunoprecipitation assays, fibroblast, connective tissue, PMID 16954376
- Mcpt2 interacts with Yy1 (physical association; Mcpt2 dna). chromatin immunoprecipitation assay, mast cell, bone marrow, PMID 19801677
- Yy1 interacts with Ccl8 (physical association; Ccl8 dna). chromatin immunoprecipitation assays, mast cell, bone marrow, PMID 19801677
- Yy1 interacts with Ifng (physical association; Ifng dna). chromatin immunoprecipitation assay, T-helper 1 cell, spleen, PMID 21624129
- Yy1 interacts with Mtor (physical association). coimmunoprecipitation, embryonic fibroblast cell line, PMID 18046414
- Yy1 interacts with Mtor (physical association). coimmunoprecipitation, embryonic fibroblast cell line, PMID 18046414; affinity chromatography technology, PMID 18046414
- Yy1 interacts with Tnfrsf4 (physical association; Tnfrsf4 dna). electrophoretic mobility supershift assay, T cell, T-cell lymphoma cell, PMID 17641042